Rutin (part 2 of 2)
Rattus norvegicus, Comparative Toxicogenomics Database, MeSH D012431

- Rutin inhibits the reaction [Fructose results in increased expression of NLRP3 protein] (PMID 22426011)
- Rutin inhibits the reaction [[Copper Sulfate results in increased abundance of Copper] which results in increased expression of NOS2 protein] (PMID 32881150)
- Rutin inhibits the reaction [Cyclophosphamide results in increased expression of NOS2 protein] (PMID 25753322)
- Rutin inhibits the reaction [Oxidopamine results in decreased expression of NSF mRNA] (PMID 25129099)
- Rutin inhibits the reaction [Oxidopamine results in decreased expression of NSG1 mRNA] (PMID 25129099)
- Rutin inhibits the reaction [Oxidopamine results in decreased expression of OPA1 mRNA] (PMID 25129099)
- Rutin inhibits the reaction [Oxidopamine results in increased expression of PARK7 mRNA] (PMID 25129099)
- Rutin inhibits the reaction [Carbon Tetrachloride results in decreased expression of PON1 mRNA] (PMID 25478064)
- Rutin inhibits the reaction [Carbon Tetrachloride results in decreased expression of PON1 protein] (PMID 25478064)
- Rutin inhibits the reaction [Carbon Tetrachloride results in decreased expression of PON3 mRNA] (PMID 25478064)
- Rutin inhibits the reaction [Carbon Tetrachloride results in decreased expression of PON3 protein] (PMID 25478064)
- Rutin inhibits the reaction [Fructose results in decreased expression of PPARA protein] (PMID 22426011)
- Rutin inhibits the reaction [Carbon Tetrachloride results in decreased expression of PPARD mRNA] (PMID 25478064)
- Rutin inhibits the reaction [Carbon Tetrachloride results in decreased expression of PPARD protein] (PMID 25478064)
- Rutin inhibits the reaction [Oxidopamine results in increased expression of PPID mRNA] (PMID 25129099)
- Rutin inhibits the reaction [Oxidopamine results in increased expression of PRKN mRNA] (PMID 25129099)
- Rutin inhibits the reaction [[Copper Sulfate results in increased abundance of Copper] which results in increased expression of PTGS2 protein] (PMID 32881150)
- Rutin inhibits the reaction [Cyclophosphamide results in increased expression of PTGS2 protein] (PMID 25753322)
- Rutin inhibits the reaction [Fructose results in increased expression of PYCARD protein] (PMID 22426011)
- Rutin inhibits the reaction [pirarubicin results in increased expression of RAP1A mRNA] (PMID 32864822)
- Rutin inhibits the reaction [pirarubicin results in increased expression of RAP1A protein] (PMID 32864822)
- Lipopolysaccharides inhibits the reaction [Rutin results in increased expression of SLAMF1 protein] (PMID 28693884)
- Rutin inhibits the reaction [Fructose results in decreased expression of SLC22A1 mRNA] (PMID 19605544)
- Rutin inhibits the reaction [Fructose results in decreased expression of SLC22A1 protein] (PMID 19605544)
- Rutin inhibits the reaction [Fructose results in increased expression of SLC22A12 mRNA] (PMID 19605544)
- Rutin inhibits the reaction [Fructose results in increased expression of SLC22A12 protein] (PMID 19605544)
- Rutin inhibits the reaction [Fructose results in decreased expression of SLC22A2 mRNA] (PMID 19605544)
- Rutin inhibits the reaction [Fructose results in decreased expression of SLC22A2 protein] (PMID 19605544)
- Rutin inhibits the reaction [Fructose results in decreased expression of SLC22A6 mRNA] (PMID 19605544)
- Rutin inhibits the reaction [Fructose results in decreased expression of SLC22A6 protein] (PMID 19605544)
- Rutin inhibits the reaction [Fructose results in increased expression of SLC2A9 mRNA SNP] (PMID 19605544)
- Rutin inhibits the reaction [Fructose results in increased expression of SLC2A9 protein SNP] (PMID 19605544)
- Rutin inhibits the reaction [Cholesterol, Dietary results in increased expression of SMAD2 mRNA] (PMID 27239252)
- Rutin inhibits the reaction [Cholesterol, Dietary results in increased expression of SMAD4 mRNA] (PMID 27239252)
- Rutin inhibits the reaction [Fructose results in increased expression of SOCS3 protein] (PMID 22426011)
- [Rutin co-treated with Chitosan] inhibits the reaction [Cyclophosphamide results in decreased expression of STAR mRNA] (PMID 38211767)
- Rutin inhibits the reaction [Carbon Tetrachloride results in increased expression of STAT3 mRNA] (PMID 26062544)
- Rutin inhibits the reaction [Fructose results in increased phosphorylation of STAT3 protein] (PMID 22426011)
- Rutin inhibits the reaction [Cholesterol, Dietary results in increased expression of TGFB1 mRNA] (PMID 27239252)
- Rutin inhibits the reaction [Isoproterenol results in increased expression of TGFB1 mRNA] (PMID 24117263)
- Rutin inhibits the reaction [Isoproterenol results in increased expression of TGFB1 protein] (PMID 24117263)
- Rutin inhibits the reaction [Lipopolysaccharides results in increased expression of TGFB1 mRNA] (PMID 28693884)
- Rutin inhibits the reaction [Oxidopamine results in decreased expression of TH mRNA] (PMID 25129099)
- Rutin inhibits the reaction [Carrageenan results in increased expression of TNF protein] (PMID 14654164)
- Rutin inhibits the reaction [Cisplatin results in increased expression of TNF protein] (PMID 21605616)
- Rutin inhibits the reaction [Cyclophosphamide results in increased expression of TNF protein] (PMID 25753322)
- Rutin inhibits the reaction [Fructose results in increased expression of TNF protein] (PMID 22426011)
- Rutin inhibits the reaction [Cholesterol, Dietary results in increased expression of TP53 mRNA] (PMID 27239252)
- Rutin inhibits the reaction [Oxidopamine results in increased expression of UCHL1 mRNA] (PMID 25129099)
- Rutin inhibits the reaction [Oxygen deficiency results in increased expression of VEGFA mRNA] (PMID 33413359)
- Rutin inhibits the reaction [Oxygen deficiency results in increased expression of VEGFA protein] (PMID 33413359)
- Rutin inhibits the reaction [Cadmium Chloride results in increased expression of XBP1 mRNA] (PMID 30973085)
- Rutin inhibits the reaction [Cadmium Chloride results in increased expression of XBP1 protein] (PMID 30973085)
- Rutin inhibits the reaction [Cyclophosphamide results in increased activity of XDH protein] (PMID 25753322)

Effects on cell and tissue processes:
- Rutin inhibits the reaction [Isoproterenol results in increased aldosterone biosynthetic process], in Plasma (PMID 24117263)
- Rutin inhibits the reaction [Oxygen deficiency results in increased apoptotic process], in PC12 Cells (PMID 33413359)
- Rutin inhibits the reaction [pirarubicin results in increased apoptotic process], in Myocytes, Cardiac, Cell Line (PMID 32864822)
- Rutin inhibits the reaction [Fructose results in decreased carnitine biosynthetic process], in Serum (PMID 22426011)
- Rutin inhibits the reaction [Fructose results in decreased carnitine biosynthetic process], in Kidney (PMID 22426011)
- [Rutin co-treated with Copper Sulfate] inhibits the reaction [Asbestos, Serpentine results in increased cell death], in Peritoneum, Macrophages (PMID 11361008)
- [Rutin co-treated with ferric sulfate] inhibits the reaction [Asbestos, Serpentine results in increased cell death], in Peritoneum, Macrophages (PMID 11361008)
- [Rutin co-treated with ferrous sulfate] inhibits the reaction [Asbestos, Serpentine results in increased cell death], in Peritoneum, Macrophages (PMID 11361008)
- [Rutin co-treated with zinc chloride] inhibits the reaction [Asbestos, Serpentine results in increased cell death], in Peritoneum, Macrophages (PMID 11361008)
- Rutin inhibits the reaction [1-Methyl-4-phenylpyridinium results in decreased cell death], in PC12 Cells (PMID 14649725)
- [Rutin co-treated with Lipopolysaccharides] results in increased cell population proliferation, in Brain, Microglia, Cells, Cultured (PMID 28693884)
- Rutin results in increased cell population proliferation, in Brain, Microglia, Cells, Cultured (PMID 28693884)
- Rutin inhibits the reaction [Cadmium Chloride results in decreased cellular respiration], in Brain, Mitochondria (PMID 30973085)
- Rutin affects the reaction [Fructose results in increased cholesterol biosynthetic process], in Serum (PMID 22426011)
- Rutin inhibits the reaction [Cholesterol, Dietary results in increased cholesterol biosynthetic process], in Plasma (PMID 27239252)
- Rutin inhibits the reaction [Fructose results in increased cholesterol biosynthetic process], in Serum (PMID 19605544)
- Rutin inhibits the reaction [Isoproterenol results in increased creatine kinase activity], in Serum (PMID 24117263)
- Rutin inhibits the reaction [Carbon Tetrachloride results in increased D-alanine:2-oxoglutarate aminotransferase activity], in Liver (PMID 26062544)
- Rutin inhibits the reaction [[Acrylamide results in increased detection of oxidative stress] which results in decreased abundance of Glutathione], in Spinal Cord (PMID 36657526)
- Rutin inhibits the reaction [Cyclophosphamide results in decreased glutathione biosynthetic process], in Liver (PMID 25753322)
- Rutin affects glutathione metabolic process, in Brain (PMID 30973085)
- [Rutin affects glutathione metabolic process] which results in increased abundance of Glutathione, in Brain (PMID 30973085)
- Rutin inhibits the reaction [[Cadmium Chloride affects glutathione metabolic process] which results in decreased abundance of Glutathione], in Brain (PMID 30973085)
- Rutin inhibits the reaction [[Cadmium Chloride affects glutathione metabolic process] which results in increased abundance of Glutathione Disulfide], in Brain (PMID 30973085)
- Rutin inhibits the reaction [[[Copper Sulfate results in increased abundance of Copper] which affects glutathione metabolic process] which results in decreased abundance of Glutathione], in Brain (PMID 32881150)
- Rutin inhibits the reaction [Cadmium Chloride results in decreased glutathione peroxidase activity], in Brain (PMID 30973085)
- Rutin inhibits the reaction [[Copper Sulfate results in increased abundance of Copper] which results in decreased glutathione peroxidase activity], in Brain (PMID 32881150)
- Rutin inhibits the reaction [Cyclophosphamide results in decreased glutathione peroxidase activity], in Liver (PMID 25753322)
- Rutin inhibits the reaction [Oxygen deficiency results in decreased glutathione peroxidase activity], in PC12 Cells (PMID 33413359)
- Rutin results in increased glutathione peroxidase activity, in Brain (PMID 30973085)
- Rutin inhibits the reaction [[Copper Sulfate results in increased abundance of Copper] which results in decreased glutathione transferase activity], in Brain (PMID 32881150)
- Rutin inhibits the reaction [Carbon Tetrachloride results in increased hydrogen peroxide biosynthetic process], in Liver (PMID 25478064)
- Rutin inhibits the reaction [Acrylamide results in increased lactate dehydrogenase activity], in Spinal Cord (PMID 36657526)
- Rutin inhibits the reaction [Isoproterenol results in increased lactate dehydrogenase activity], in Serum (PMID 24117263)
- Rutin inhibits the reaction [Oxygen deficiency results in increased lactate dehydrogenase activity], in PC12 Cells, Extracellular Fluid (PMID 33413359)
- Rutin inhibits the reaction [Isoproterenol results in increased L-aspartate:2-oxoglutarate aminotransferase activity], in Serum (PMID 24117263)
- Rutin inhibits the reaction [Isoproterenol results in increased leukocyte migration involved in inflammatory response], in Heart (PMID 24117263)
- Rutin inhibits the reaction [Carbon Tetrachloride results in increased lipid catabolic process], in Liver (PMID 25478064)
- Rutin inhibits the reaction [[[Copper Sulfate results in increased abundance of Copper] which affects lipid catabolic process] which results in increased abundance of Lipid Peroxides], in Brain (PMID 32881150)
- Rutin inhibits the reaction [Isoproterenol results in increased lipid catabolic process], in Serum (PMID 24117263)
- Rutin inhibits the reaction [[Cadmium Chloride results in increased lipid oxidation] which results in increased abundance of Malondialdehyde], in Brain (PMID 30973085)
- Rutin inhibits the reaction [Indomethacin results in increased membrane lipid catabolic process], in Gastric Mucosa (PMID 20374237)
- [Rutin co-treated with Lipopolysaccharides] results in increased microglial cell activation, in Brain, Microglia, Cells, Cultured (PMID 28693884)
- Rutin results in increased microglial cell activation, in Brain, Microglia, Cells, Cultured (PMID 28693884)
- Rutin inhibits the reaction [Acrylamide results in increased neuron death], in Spinal Cord, Motor Neurons, Nissl Bodies (PMID 36657526)
- Rutin inhibits the reaction [Indomethacin results in increased neutrophil extravasation], in Gastric Mucosa (PMID 20374237)
- Rutin inhibits the reaction [Fructose results in decreased nitric oxide biosynthetic process], in Kidney (PMID 19605544)
- Rutin inhibits the reaction [[[Copper Sulfate results in increased abundance of Copper] which affects nitric oxide metabolic process] which results in increased abundance of Nitric Oxide], in Brain (PMID 32881150)
- FSHR protein affects the reaction [Rutin results in increased positive regulation of estradiol secretion], in Granulosa Cells (PMID 29899696)
- Rutin results in increased positive regulation of estradiol secretion, in Granulosa Cells (PMID 29899696)
- Rutin inhibits the reaction [Fructose results in increased prostaglandin biosynthetic process], in Kidney (PMID 19605544)
- Rutin inhibits the reaction [Hydrogen Peroxide results in increased reactive oxygen species biosynthetic process], in Brain, Cell Line, Tumor (PMID 16647178)
- Rutin inhibits the reaction [[pirarubicin affects reactive oxygen species metabolic process] which results in increased abundance of Reactive Oxygen Species], in Myocytes, Cardiac, Cell Line (PMID 32864822)
- Rutin inhibits the reaction [pirarubicin affects regulation of heart rate], in Heart (PMID 32864822)
- Rutin inhibits the reaction [Cadmium Chloride results in increased release of cytochrome c from mitochondria], in Brain, Mitochondria (PMID 30973085)
- Rutin inhibits the reaction [Indomethacin results in increased response to oxidative stress], in Gastric Mucosa (PMID 20374237)
- Rutin inhibits the reaction [Acrylamide results in increased superoxide dismutase activity], in Spinal Cord (PMID 36657526)
- Rutin inhibits the reaction [Cadmium Chloride results in decreased superoxide dismutase activity], in Brain (PMID 30973085)
- Rutin inhibits the reaction [[Copper Sulfate results in increased abundance of Copper] which results in decreased superoxide dismutase activity], in Brain (PMID 32881150)
- Rutin inhibits the reaction [Isoproterenol results in decreased superoxide dismutase activity], in Serum (PMID 24117263)
- Rutin inhibits the reaction [Oxygen deficiency results in decreased superoxide dismutase activity], in PC12 Cells (PMID 33413359)
- Rutin results in increased superoxide dismutase activity, in Brain (PMID 30973085)
- [Rutin co-treated with Cholesterol, Dietary] results in increased triglyceride biosynthetic process, in Plasma (PMID 27239252)
- Rutin inhibits the reaction [Fructose results in increased triglyceride biosynthetic process], in Serum (PMID 19605544, 22426011)
- Rutin inhibits the reaction [Fructose results in increased urate biosynthetic process], in Serum (PMID 22426011)
